Automatic matches of the figure's words to Homo sapiens gene names (unchecked): HES1, INSM1, CCND1, MEN1

Caption: Hypothetical model of p53-dependent interactions among INSM1, Cyclin D1 and Notch during PanNET tumorigenesis. (A) In PanNET cells with wild-type p53 and loss of MEN1, Notch signaling controls the expression of INSM1 and its localization to the nucleus. When cells are treated with GSI, Notch signaling is inhibited, causing INSM1 to localize in the cytoplasm, thereby decreasing Cyclin D1 transcription and blocking the cell cycle. (B) In PanNET cells with mutated p53 and loss of MEN1, INSM1 localization in the nucleus and proliferation is not influenced by the Notch pathway.
Paper: Cross-talk among MEN1, p53 and Notch regulates the proliferation of pancreatic neuroendocrine tumor cells by modulating INSM1 expression and subcellular localization. Ylenia Capodanno, et al. Neoplasia. 2021 Sep;23(9):979-992. PMC8350333, F8
Pathway figure: Cross-talk among MEN1, p53 and Notch regulates the proliferation of pancreatic neuroendocrine tumor cells by modulating INSM1 expression and subcellular localization
